sodium pyruvate (cpd26499) in ModelSEED biochemistry

MetaCyc CPD0-2431

Formed in:
- sodium pyruvate [inside] <=> sodium pyruvate [outside] (rxn39205)